# Pharbitis seed (JP19)
KEGG drug D06715

Properties
- Source: Pharbitis nil
- Component: Pharbitin, Fatty oil, Amino acid, Oleic acid, Stearic acid, D-Glucose, Sucrose

Efficacy
- Laxative

Classification
- Therapeutic category of drugs in Japan > 5  Crude drugs and Chinese medicine formulations > 51  Crude drugs > 510  Crude drugs > 5100  Crude drugs
- Risk category of Japanese OTC drugs > Second-class OTC drugs > Crude drugs > Pharbitis seed
- Risk category of Japanese OTC drugs > Third-class OTC drugs > Crude drugs > Pharbitis seed
- Traditional Chinese Medicine in Japan > Crude drugs > Purgative drugs > Purgative drugs
- Crude drugs > Dicot plants: asterids > Convolvulaceae (morning-glory family)
- Drugs listed in the Japanese Pharmacopoeia > Crude drugs

Comment
- Convolvulaceae (morning-glory family) Pharbitis seed
- Major component: Pharbitin
- Therapeutic category: 5100
- Product: D06715<JP>

Cross-references
- PubChem: 47208366
